Pathway figure: Potential role of podocalyxin (PODXL) in mature B-cell non-Hodgkin lymphoma (B-NHL) progression
Paper: Emerging Role of Podocalyxin in the Progression of Mature B-Cell Non-Hodgkin Lymphoma. Estíbaliz Tamayo-Orbegozo, et al. Cancers (Basel). 2020 Feb;12(2):396. PMC7072361, F1
Possible Homo sapiens genes, matched automatically to the figure's text: PODXL, FASN, NHERF1, CXCL12

Caption: Schematic representation of the potential role of podocalyxin (PODXL) in mature B-cell non-Hodgkin lymphoma (B-NHL) progression. PODXL induces cell survival, proliferation, and drug resistance in mature B- NHL cells, likely through the activation of activated phosphatidylinositol 3-kinase (PI3K)/AKT and mitogen-activated protein kinase (MAPK) signaling pathways. Additionally, PODXL promotes glutaminolysis, lipogenesis, and pentose phosphate pathway via activation of glutaminase 1 (GLS1), fatty acid synthase (FASN), and glucose 6-phosphate dehydrogenase (G6PD), respectively, which would generate biomolecules and reducing agents necessary for tumor cell survival, proliferation, and drug resistance. This metabolic reprogramming may be mediated by PI3K/AKT and MAPK signaling pathways. The PODXL-induced B-NHL-resistance to obinutuzumab could be due to the capacity of PODXL to reorganize the actin cytoskeleton. In addition to this, PODXL favors cell-to-cell adhesion in B-NHL by a beta2-integrin-mediated process, which would lead to cell survival. PODXL also enhances chemotaxis of B-NHL cells towards C-X-C motif chemokine ligand 12 (CXCL12), which is released by stromal cells of distant sites and binds to C-X-C motif chemokine receptor 4 (CXCR4), a chemokine receptor that interacts with PODXL. NHERF1: Na+/H+-exchanger regulatory factor; PPP: pentose phosphate pathway.
